A KEGG module

Reaction steps
1) L-Phenylalanine => trans-Cinnamate. L-Phenylalanine <=> trans-Cinnamate + Ammonia (R00697, EC 4.3.1.24, 4.3.1.25); catalysed by phenylalanine ammonia-lyase (PAL, K10775), phenylalanine/tyrosine ammonia-lyase (PTAL, K13064). Genes: Arabidopsis PAL1, PAL4, PAL2, PAL3.
2) trans-Cinnamate => 4-Coumarate. trans-Cinnamate + [Reduced NADPH---hemoprotein reductase] + Oxygen <=> 4-Coumarate + [Oxidized NADPH---hemoprotein reductase] + H2O (R02253, EC 1.14.14.91); catalysed by trans-cinnamate 4-monooxygenase (CYP73A, K00487). Genes: Arabidopsis C4H.
3) 4-Coumarate => p-Coumaroyl-CoA. ATP + 4-Coumarate + CoA <=> AMP + Diphosphate + p-Coumaroyl-CoA (R01616, EC 6.2.1.12); catalysed by 4-coumarate--CoA ligase (K01904). Genes: Arabidopsis 4CL1, ACOS5, 4CL3, 4CL5, 4CL2, AT4G05160, AT4G19010, AT5G63380.
4) p-Coumaroyl-CoA => Caffeoyl-CoA. p-Coumaroyl-CoA <=> Caffeoyl-CoA (R07436, EC 1.14.13.-).
5) Caffeoyl-CoA => Feruloyl-CoA. S-Adenosyl-L-methionine + Caffeoyl-CoA <=> S-Adenosyl-L-homocysteine + Feruloyl-CoA (R01942, EC 2.1.1.104); catalysed by caffeoyl-CoA O-methyltransferase (K00588). Genes: Arabidopsis AT1G24735, CCOAMT, AT4G26220, CCoAOMT1.
6) Feruloyl-CoA => 4-Hydroxy-3-methoxyphenyl-beta-hydroxypropanoyl-CoA. Feruloyl-CoA + H2O <=> 4-Hydroxy-3-methoxyphenyl-beta-hydroxypropanoyl-CoA (R05772, EC 4.1.2.61).
7) 4-Hydroxy-3-methoxyphenyl-beta-hydroxypropanoyl-CoA => 4-Hydroxy-3-methoxy-benzaldehyde. 4-Hydroxy-3-methoxyphenyl-beta-hydroxypropanoyl-CoA <=> 4-Hydroxy-3-methoxy-benzaldehyde + Acetyl-CoA (R05773, EC 4.1.2.61).
8) 4-Hydroxy-3-methoxy-benzaldehyde => Vanillylamine. 4-Hydroxy-3-methoxy-benzaldehyde + 4-Aminobutanoate <=> Vanillylamine + Succinate semialdehyde (R08461).
9) New starting compound: 2-Methylpropanoyl-CoA => 8-Methyl-6-nonenoic acid. 2-Methylpropanoyl-CoA + 3 Malonyl-CoA <=> 8-Methyl-6-nonenoic acid (R09090).

Required orthologs, block by block
1) phenylalanine ammonia-lyase (PAL, K10775) or phenylalanine/tyrosine ammonia-lyase (PTAL, K13064)
2) trans-cinnamate 4-monooxygenase (CYP73A, K00487)
3) 4-coumarate--CoA ligase (K01904)
4) caffeoyl-CoA O-methyltransferase (K00588)

Logical definition
(K10775,K13064) K00487 K01904 K00588

This module is Capsaicin biosynthesis, L-Phenylalanine => Capsaicin.
KEGG module M00350
Type: Pathway module
This entry has been withdrawn from the current release.
